MNXR169237: reaction in the MetaNetX namespace

Reaction: 1-beta-D-galactosyl-2,3-didodecanoyl-sn-glycerol (MNXM163084) + H2O (WATER) = 1-beta-D-galactosyl-dodecanoyl-sn-glycerol (MNXM163085) + dodecanoate (MNXM402)
Not balanced or not checked.
Compounds:
- 1-beta-D-galactosyl-2,3-didodecanoyl-sn-glycerol (MNXM163084; chebi:90342), C33H62O10, charge 0, SMILES CCCCCCCCCCCC(=O)OC[C@@H](CO[C@@H]1O[C@H](CO)[C@H](O)[C@H](O)[C@H]1O)OC(=O)CCCCCCCCCCC
- H2O (WATER; mnx:WATER), H2O, charge 0, SMILES [H]O[H]
- 1-beta-D-galactosyl-dodecanoyl-sn-glycerol (MNXM163085; chebi:90514), C9H16O8*2, charge 0, SMILES [*]OC[C@@H](CO[C@@H]1O[C@H](CO)[C@H](O)[C@H](O)[C@H]1O)O[*]
- dodecanoate (MNXM402; chebi:18262), C12H23O2, charge -1, SMILES CCCCCCCCCCCC(=O)[O-]

The same reaction in each source database:
- Rhea 48536: 1-beta-D-galactosyl-2,3-didodecanoyl-sn-glycerol + H2O = 1-beta-D-galactosyl-dodecanoyl-sn-glycerol + dodecanoate + H(+)
